(GlcNAc)2 (Man)5 (Asn)1
KEGG glycan G11060

## Properties
* Mass: 1217.1 (Asn)
* Composition: (GlcNAc)2 (Man)5 (Asn)1

## Cross-references
* CCSD
* GlyTouCan: G23799GS
* JCGGDB: JCGG-STR007763
